# HMGCLL1
Type: protein
Organism: Homo sapiens
Identifier: Q8TB92
Protein name: 3-hydroxy-3-methylglutaryl-CoA lyase, cytoplasmic

Targets:
HMGCLL1 up-regulates the quantity of acetoacetate (small molecule) by chemical modification. PMID 31817290
HMGCLL1 up-regulates the quantity of acetyl-CoA(4-) (small molecule) by chemical modification. PMID 31817290
HMGCLL1 down-regulates the quantity of (3S)-3-hydroxy-3-methylglutaryl-CoA(5-) (small molecule) by chemical modification. PMID 31817290